Regulon: RutR3 regulon
Species: Pseudomonas fluorescens Pf-5
Database: RegPrecise 3
Biological process: Pyrimidine utilization
Effector: Uracil
Regulator family: TetR
Regulator locus tag: PFL_2447
Regulog: RutR3 - Pseudomonadaceae
Regulator type: Transcription factor
Regulation mode: repressor
Size: 5 genes in 2 operons
Method: comparative genomics reconstruction; positions are relative to the first gene's start codon

Regulated operons:
Operon xdhA-xdhB-xdhC-guaD
  Sites: TCCTGACCTTGAAGTCAGAA at -99 (score 4.7); CATTGACCGAAAAGTCAGAC at -76 (score 5.1)
  xdhA (PFL_1889): Xanthine dehydrogenase, iron-sulfur cluster and FAD-binding subunit A (1.17.1.4)
  xdhB (PFL_1888): Xanthine dehydrogenase, molybdenum binding subunit (EC 1.17.1.4)
  xdhC (PFL_1887): XdhC protein (assists in molybdopterin insertion into xanthine dehydrogenase)
  guaD (PFL_1886): Guanine deaminase (EC 3.5.4.3)
Operon pbuT
  Site: TCTTGACCCACAGGTCAACA at -114 (score 5.2)
  pbuT (PFL_4364): Xanthine/uracil permease
